Compound: Glycerol 2-phosphate
KEGG compound C02979
Also called: beta-Glycerophosphoric acid

Properties:
- Formula: C3H9O6P
- Exact mass: 172.0137
- Mol weight: 172.07

Reactions:
- Glycerol 2-phosphate + H2O <=> Glycerol + Orthophosphate (R01043, EC 3.1.3.19)

Cross-references:
- CAS: 17181-54-3
- PubChem: 5889
- ChEBI: 17270
- KNApSAcK: C00007407
- PDB-CCD: G2H[PDBj]
- NIKKAJI: J135.242C
